Pathway: chorismate biosynthesis
Organism: Mycolicibacterium vanbaalenii (strain DSM 7251 / JCM 13017 / BCRC 16820 / KCTC 9966 / NRRL B-24157 / PYR-1) (Mycobacterium vanbaalenii)

Class: Metabolic intermediate biosynthesis

Sub-pathway: chorismate from D-erythrose 4-phosphate and phosphoenolpyruvate
Step 2 of 7: 3-dehydroquinate synthase, gene aroB (Mvan_2647), UniProt A1T8F5, EC 4.2.3.4
  7-phospho-2-dehydro-3-deoxy-D-arabino-heptonate = 3-dehydroquinate + phosphate [RHEA:21968]
  Cofactors: Co(2+), Zn(2+), NAD(+)
  Location: Cytoplasm
  Evidence for the pathway: by sequence model
Step 6 of 7: 3-phosphoshikimate 1-carboxyvinyltransferase, gene aroA (Mvan_1771), UniProt A1T5Z3, EC 2.5.1.19
  3-phosphoshikimate + phosphoenolpyruvate => 5-O-(1-carboxyvinyl)-3-phosphoshikimate + phosphate [RHEA:21256]
  Location: Cytoplasm
  Evidence for the pathway: by sequence model
Step 7 of 7: Chorismate synthase, gene aroC (Mvan_2645), UniProt A1T8F3, EC 4.2.3.5
  5-O-(1-carboxyvinyl)-3-phosphoshikimate = chorismate + phosphate [RHEA:21020]
  Cofactors: FMNH2
  Function: Catalyzes the anti-1,4-elimination of the C-3 phosphate and the C-6 proR hydrogen from 5-enolpyruvylshikimate-3-phosphate (EPSP) to yield chorismate, which is the branch point compound that serves as the starting substrate for the three terminal pathways of aromatic amino acid biosynthesis. This reaction introduces a second double bond into the aromatic ring system.
  Evidence for the pathway: by sequence model
